20-hydroxylecdysone
Heliothis virescens, Comparative Toxicogenomics Database, MeSH C558549

20-hydroxylecdysone binds to protein:
- ECR (PMID 31549662)
